# junctional adhesion molecule-like
KEGG ortholog K28137
Symbol: JAML

## Pathways
* Cell adhesion molecules (map04514)
* IgSF CAM signaling (map04517)

## Functional classification
* KEGG Orthology (KO) > Brite Hierarchies > Protein families: signaling and cellular processes > Cell adhesion molecules
* Cell adhesion molecules > Immunoglobulin superfamily > CTX family

## Genes in model organisms
* Homo sapiens (human): JAML
* Mus musculus (house mouse): Jaml
* Rattus norvegicus (rat): Jaml

## Cross-references
* GO: 0050839 0042803 0005178

## References
* Moog-Lutz C et al. JAML, a novel protein with characteristics of a junctional adhesion molecule, is induced during differentiation of myeloid leukemia cells. Blood 102:3371-8 (2003) PMID:12869515
* Luissint AC et al. JAM-L-mediated leukocyte adhesion to endothelial cells is regulated in cis by alpha4beta1 integrin activation. J Cell Biol 183:1159-73 (2008) PMID:19064666
